MNXR175560: mannokinase

Reaction: aldehydo-D-mannose + ATP = alpha-D-mannose 6-phosphate + H(+) + ADP
Mass and charge balanced.
Compounds:
- aldehydo-D-mannose (MNXM1105806; chebi:37675), C6H12O6, charge 0, SMILES O=C[C@@H](O)[C@@H](O)[C@H](O)[C@H](O)CO
- ATP (MNXM3; chebi:30616), C10H12N5O13P3, charge -4, SMILES NC1=NC=NC2=C1N=CN2[C@@H]1O[C@H](COP(=O)([O-])OP(=O)([O-])OP(=O)([O-])[O-])[C@@H](O)[C@H]1O
- alpha-D-mannose 6-phosphate (MNXM1364108; chebi:60332), C6H11O9P, charge -2, SMILES O=P([O-])([O-])OC[C@H]1O[C@H](O)[C@@H](O)[C@@H](O)[C@@H]1O
- H(+) (MNXM1; mnx:PROTON), H, charge 1, SMILES [H+]
- ADP (MNXM40333; chebi:456216), C10H12N5O10P2, charge -3, SMILES NC1=NC=NC2=C1N=CN2[C@@H]1O[C@H](COP(=O)([O-])OP(=O)([O-])[O-])[C@@H](O)[C@H]1O
EC numbers: 2.7.1.7 (mannokinase)

The same reaction in each source database:
- ModelSEED rxn20176 (mannokinase; ATP:D-mannose 6-phosphotransferase; D-fructose (D-mannose) kinase; MANNKIN-RXN.c; mannokinase (phosphorylating)): ATP + MANNOSE = ADP + H+ + D-mannose-6-phosphate
- ModelSEED rxn20177 (mannokinase; ATP:D-mannose 6-phosphotransferase; D-fructose (D-mannose) kinase; MANNKIN-RXN.d; mannokinase (phosphorylating)): ATP + MANNOSE = ADP + H+ + D-mannose-6-phosphate
